Members of one enzyme class:

- Transferred entry: 1.17.99.4 (uracil/thymine dehydrogenase)
- Transferred entry: 1.2.7.4 (anaerobic carbon-monoxide dehydrogenase)
- Transferred entry: 1.2.5.2 (aldehyde dehydrogenase (quinone))
- Transferred entry: 1.2.98.1 (formaldehyde dismutase)
- Transferred entry: 1.2.7.12 (formylmethanofuran dehydrogenase)
- carboxylate reductase. an aldehyde + A + H2O = a carboxylate + AH2 + H(+)
- aldehyde dehydrogenase (FAD-independent). an aldehyde + A + H2O = a carboxylate + AH2 + H(+)
- glyceraldehyde dehydrogenase (FAD-containing). D-glyceraldehyde + A + H2O = (R)-glycerate + AH2 + H(+)
- Transferred entry: 1.17.98.3 (formate dehydrogenase (coenzyme F420))
- 4,4'-diapolycopenoate synthase. (1) all-trans-4,4'-diapolycopen-4-al + A + H2O = all-trans-4,4'-diapolycopen-4-oate + AH2 + H(+). (2) all-trans-4,4'-diapolycopene-4,4'-dial + 2 A + 2 H2O = all-trans-4,4'-diapolycopene-4,4'-dioate + 2 AH2 + 2 H(+)

These make up enzyme class EC 1.2.99.-: Oxidoreductases > Acting on the aldehyde or oxo group of donors > With other acceptors.
